Type: protein
Organism: Homo sapiens

Curated causal relations that act on it:
1. CEBPA (CCAAT/enhancer-binding protein alpha) increases the expression of [this protein] by transcriptional regulation (indirect).
  Evidence (PMID 24877091; Homo sapiens, HEK-293 cell): CCAAT/Enhancer-Binding Protein 𝛼 Is a Crucial

Regulated entity: FTO
Identifier: Q9C0B1
Protein name: Alpha-ketoglutarate-dependent dioxygenase FTO